3-(5-dimethylcarbamoylpent-1-enyl)-N-(2-hydroxy-1-methylethyl)benzamide
Rattus norvegicus, Comparative Toxicogenomics Database, MeSH C526690

Effects on cell and tissue processes:
- 1,3-dimethoxy-5-methyl-2-(3-methyl-6-(1-methylethenyl)-2-cyclohexen-1-yl)benzene inhibits the reaction [3-(5-dimethylcarbamoylpent-1-enyl)-N-(2-hydroxy-1-methylethyl)benzamide inhibits the reaction [Methoxamine results in increased vasoconstriction]], in Mesenteric Arteries (PMID 17891160)
- 1,3-dimethoxy-5-methyl-2-(3-methyl-6-(1-methylethenyl)-2-cyclohexen-1-yl)benzene promotes the reaction [Capsaicin inhibits the reaction [3-(5-dimethylcarbamoylpent-1-enyl)-N-(2-hydroxy-1-methylethyl)benzamide inhibits the reaction [Methoxamine results in increased vasoconstriction]]], in Mesenteric Arteries (PMID 17891160)
- 3-(5-dimethylcarbamoylpent-1-enyl)-N-(2-hydroxy-1-methylethyl)benzamide inhibits the reaction [Methoxamine results in increased vasoconstriction], in Mesenteric Arteries (PMID 17891160)
- AM 251 inhibits the reaction [3-(5-dimethylcarbamoylpent-1-enyl)-N-(2-hydroxy-1-methylethyl)benzamide inhibits the reaction [Methoxamine results in increased vasoconstriction]], in Mesenteric Arteries (PMID 17891160)
- [Apamin co-treated with Charybdotoxin] inhibits the reaction [3-(5-dimethylcarbamoylpent-1-enyl)-N-(2-hydroxy-1-methylethyl)benzamide inhibits the reaction [Methoxamine results in increased vasoconstriction]], in Mesenteric Arteries (PMID 17891160)
- Capsaicin inhibits the reaction [3-(5-dimethylcarbamoylpent-1-enyl)-N-(2-hydroxy-1-methylethyl)benzamide inhibits the reaction [Methoxamine results in increased vasoconstriction]], in Mesenteric Arteries (PMID 17891160)
- Capsaicin promotes the reaction [1,3-dimethoxy-5-methyl-2-(3-methyl-6-(1-methylethenyl)-2-cyclohexen-1-yl)benzene inhibits the reaction [3-(5-dimethylcarbamoylpent-1-enyl)-N-(2-hydroxy-1-methylethyl)benzamide inhibits the reaction [Methoxamine results in increased vasoconstriction]]], in Mesenteric Arteries (PMID 17891160)
- capsazepine inhibits the reaction [3-(5-dimethylcarbamoylpent-1-enyl)-N-(2-hydroxy-1-methylethyl)benzamide inhibits the reaction [Methoxamine results in increased vasoconstriction]], in Mesenteric Arteries (PMID 17891160)
- NG-Nitroarginine Methyl Ester inhibits the reaction [3-(5-dimethylcarbamoylpent-1-enyl)-N-(2-hydroxy-1-methylethyl)benzamide inhibits the reaction [Methoxamine results in increased vasoconstriction]], in Mesenteric Arteries (PMID 17891160)
- NG-Nitroarginine Methyl Ester promotes the reaction [[Apamin co-treated with Charybdotoxin] inhibits the reaction [3-(5-dimethylcarbamoylpent-1-enyl)-N-(2-hydroxy-1-methylethyl)benzamide inhibits the reaction [Methoxamine results in increased vasoconstriction]]], in Mesenteric Arteries (PMID 17891160)
- Rimonabant inhibits the reaction [3-(5-dimethylcarbamoylpent-1-enyl)-N-(2-hydroxy-1-methylethyl)benzamide inhibits the reaction [Methoxamine results in increased vasoconstriction]], in Mesenteric Arteries (PMID 17891160)
